picrotoxinin
Type: natural product

Targets:
5-HT3A [HTR3A] (channel blocker, non-selective; pIC50 5.0; human; PMID 21505038)
5-HT3AB [HTR3A|HTR3B] (channel blocker, non-selective; pIC50 4.2; human; PMID 21059362)
Glycine Receptor (All subtypes) (channel blocker; pIC50 4.6-5.3; human; PMID 1385113, 7775436, 17714449)
Glycine Receptor (All subtypes) (subunit-specific, inhibition; α2, α3 > α1 >> α1β, α2β ,α3β; PMID 1385113, 17714449)
glycine receptor α1 subunit [GLRA1] (channel blocker, non-selective; pIC50 5.3; human)
glycine receptor α2 subunit [GLRA2] (channel blocker, non-selective; pIC50 6.4; human)
glycine receptor α3 subunit [GLRA3] (channel blocker, non-selective; pIC50 6.4; human)
glycine receptor β subunit [GLRB] (channel blocker, non-selective; pIC50 5.1; human; when co-expressed with the α3 subunit)
glycine receptor β subunit [GLRB] (channel blocker, non-selective; pIC50 4.6; human; when co-expressed with the α1 subunit)
TAS2R14 [TAS2R14] (agonist; pEC50 4.7; human; PMID 15178431)
TAS2R46 [TAS2R46] (agonist; pEC50 4.2; human; PMID 17595105)